Reactions with no subsystem in Sungouiella intermedia (part 6 of 12)
Subsystem of sintGEM, a genome-scale metabolic model of Sungouiella intermedia. It holds 1939 reactions and 441 genes.

- phosphatidate (1-16:1, 2-16:1) [endoplasmic reticulum membrane] ⇌ phosphatidate (1-16:1, 2-16:1) [vacuolar membrane]. phosphatidate (1-16:1, 2-16:1) transport, ER membrane-vacuolar membrane, no gene assigned.
- phosphatidate (1-16:1, 2-16:1) + ATP ⇌ ADP + 1,2-diacylglycerol 3-diphosphate (1-16:1, 2-16:1) in the vacuolar membrane. PA kinase (1-16:1, 2-16:1), vacuolar membrane, no gene assigned.
- phosphatidate (1-16:1, 2-16:1) [cell envelope] ⇌ phosphatidate (1-16:1, 2-16:1) [endoplasmic reticulum membrane]. phosphatidate (1-16:1, 2-16:1) transport, cell envelope-ER membrane, no gene assigned.
- phosphatidate (1-16:1, 2-16:1) [endoplasmic reticulum membrane] → 0.64487 phosphatidate backbone [endoplasmic reticulum membrane] + 0.508826 C16:1 chain [cytoplasm]. phosphatidate (1-16:1, 2-16:1) [endoplasmic reticulum membrane] SLIME rxn, no gene assigned. NOTES: pseudo-reaction part of the SLIMEr formalism (PR #112); units in mg/gDWh
- palmitoleoyl-CoA(4-) + 1-acyl-sn-glycerol 3-phosphate (18:0) → CoA + phosphatidate (1-18:0, 2-16:1) in the endoplasmic reticulum membrane. 1-acyl-sn-glycerol-3-phosphate acyltransferase (1-18:0, 2-16:1), ER membrane (EC 2.3.1.23, 2.3.1.51), encoded by YBR029C [Seq_2170]. NOTES: added after Gapfilling;
- phosphatidate (1-18:0, 2-16:1) [endoplasmic reticulum membrane] ⇌ phosphatidate (1-18:0, 2-16:1) [mitochondrial membrane]. phosphatidate (1-18:0, 2-16:1) transport, ER membrane-mitochondrial membrane, no gene assigned.
- phosphatidate (1-18:0, 2-16:1) [endoplasmic reticulum membrane] ⇌ phosphatidate (1-18:0, 2-16:1) [Golgi membrane]. phosphatidate (1-18:0, 2-16:1) transport, ER membrane-Golgi membrane, no gene assigned.
- phosphatidate (1-18:0, 2-16:1) + ATP ⇌ ADP + 1,2-diacylglycerol 3-diphosphate (1-18:0, 2-16:1) in the Golgi membrane. PA kinase (1-18:0, 2-16:1), Golgi membrane, no gene assigned.
- phosphatidate (1-18:0, 2-16:1) [endoplasmic reticulum membrane] ⇌ phosphatidate (1-18:0, 2-16:1) [vacuolar membrane]. phosphatidate (1-18:0, 2-16:1) transport, ER membrane-vacuolar membrane, no gene assigned.
- phosphatidate (1-18:0, 2-16:1) + ATP ⇌ ADP + 1,2-diacylglycerol 3-diphosphate (1-18:0, 2-16:1) in the vacuolar membrane. PA kinase (1-18:0, 2-16:1), vacuolar membrane, no gene assigned.
- phosphatidate (1-18:0, 2-16:1) [cell envelope] ⇌ phosphatidate (1-18:0, 2-16:1) [endoplasmic reticulum membrane]. phosphatidate (1-18:0, 2-16:1) transport, cell envelope-ER membrane, no gene assigned.
- phosphatidate (1-18:0, 2-16:1) [endoplasmic reticulum membrane] → 0.67494 phosphatidate backbone [endoplasmic reticulum membrane] + 0.254413 C16:1 chain [cytoplasm] + 0.284483 C18:0 chain [cytoplasm]. phosphatidate (1-18:0, 2-16:1) [endoplasmic reticulum membrane] SLIME rxn, no gene assigned. NOTES: pseudo-reaction part of the SLIMEr formalism (PR #112); units in mg/gDWh
- palmitoleoyl-CoA(4-) + 1-acyl-sn-glycerol 3-phosphate (18:1) → CoA + phosphatidate (1-18:1, 2-16:1) in the endoplasmic reticulum membrane. 1-acyl-sn-glycerol-3-phosphate acyltransferase (1-18:1, 2-16:1), ER membrane (EC 2.3.1.23, 2.3.1.51), encoded by YBR029C [Seq_2170]. NOTES: added after Gapfilling;
- phosphatidate (1-18:1, 2-16:1) [endoplasmic reticulum membrane] ⇌ phosphatidate (1-18:1, 2-16:1) [mitochondrial membrane]. phosphatidate (1-18:1, 2-16:1) transport, ER membrane-mitochondrial membrane, no gene assigned.
- phosphatidate (1-18:1, 2-16:1) [endoplasmic reticulum membrane] ⇌ phosphatidate (1-18:1, 2-16:1) [Golgi membrane]. phosphatidate (1-18:1, 2-16:1) transport, ER membrane-Golgi membrane, no gene assigned.
- phosphatidate (1-18:1, 2-16:1) + ATP ⇌ ADP + 1,2-diacylglycerol 3-diphosphate (1-18:1, 2-16:1) in the Golgi membrane. PA kinase (1-18:1, 2-16:1), Golgi membrane, no gene assigned.
- phosphatidate (1-18:1, 2-16:1) [endoplasmic reticulum membrane] ⇌ phosphatidate (1-18:1, 2-16:1) [vacuolar membrane]. phosphatidate (1-18:1, 2-16:1) transport, ER membrane-vacuolar membrane, no gene assigned.
- phosphatidate (1-18:1, 2-16:1) + ATP ⇌ ADP + 1,2-diacylglycerol 3-diphosphate (1-18:1, 2-16:1) in the vacuolar membrane. PA kinase (1-18:1, 2-16:1), vacuolar membrane, no gene assigned.
- phosphatidate (1-18:1, 2-16:1) [cell envelope] ⇌ phosphatidate (1-18:1, 2-16:1) [endoplasmic reticulum membrane]. phosphatidate (1-18:1, 2-16:1) transport, cell envelope-ER membrane, no gene assigned.
- phosphatidate (1-18:1, 2-16:1) [endoplasmic reticulum membrane] → 0.672924 phosphatidate backbone [endoplasmic reticulum membrane] + 0.254413 C16:1 chain [cytoplasm] + 0.282467 C18:1 chain [cytoplasm]. phosphatidate (1-18:1, 2-16:1) [endoplasmic reticulum membrane] SLIME rxn, no gene assigned. NOTES: pseudo-reaction part of the SLIMEr formalism (PR #112); units in mg/gDWh
- stearoyl-CoA [cytoplasm] ⇌ stearoyl-CoA [endoplasmic reticulum membrane]. stearoyl-CoA transport, cytoplasm-ER membrane, no gene assigned.
- stearoyl-CoA + sn-2-acyl-1-lysophosphatidylinositol (16:1) ⇌ CoA + 1-phosphatidyl-1D-myo-inositol (1-18:0, 2-16:1) in the endoplasmic reticulum membrane. lysoPI acyltransferase (1-18:0, 2-16:1), ER membrane (EC 2.3.-.-), encoded by YBR042C [Seq_820]. PMID 22345606.
- 1-phosphatidyl-1D-myo-inositol (1-18:0, 2-16:1) [cytoplasm] ⇌ 1-phosphatidyl-1D-myo-inositol (1-18:0, 2-16:1) [endoplasmic reticulum membrane]. 1-phosphatidyl-1D-myo-inositol (1-18:0, 2-16:1) transport, cytoplasm-ER membrane, no gene assigned.
- 1-phosphatidyl-1D-myo-inositol (1-18:0, 2-16:1) [endoplasmic reticulum membrane] ⇌ 1-phosphatidyl-1D-myo-inositol (1-18:0, 2-16:1) [Golgi membrane]. 1-phosphatidyl-1D-myo-inositol (1-18:0, 2-16:1) transport, ER membrane-Golgi membrane, no gene assigned.
- mannosylinositol phosphorylceramide A (C24) [Golgi] + 1-phosphatidyl-1D-myo-inositol (1-18:0, 2-16:1) [Golgi membrane] → inositol phosphomannosylinositol phosphoceramide A (C24) [Golgi] + diglyceride (1-18:0, 2-16:1) [Golgi membrane]. inositolphosphotransferase (PI (1-18:0, 2-16:1) MIPC-A (C24)) (EC 2.-.-.-), encoded by YDR072C [Seq_5370]. PMID 18296751, 9368028.
- inositol phosphomannosylinositol phosphoceramide A (C24) [Golgi] → 1.29853 inositol phosphomannosylinositol phosphoceramide backbone [Golgi] + 0.284483 C18:0 chain [cytoplasm] + 0.368644 C24:0 chain [cytoplasm]. inositol phosphomannosylinositol phosphoceramide A (C24) [Golgi] SLIME rxn, no gene assigned. NOTES: pseudo-reaction part of the SLIMEr formalism (PR #112); units in mg/gDWh
- inositol phosphomannosylinositol phosphoceramide backbone [Golgi] → inositol phosphomannosylinositol phosphoceramide backbone [cytoplasm]. inositol phosphomannosylinositol phosphoceramide transport, no gene assigned. NOTES: pseudo-reaction part of the SLIMEr formalism (PR #112); units in mg/gDWh
- inositol phosphomannosylinositol phosphoceramide A (C24) [Golgi] ⇌ inositol phosphomannosylinositol phosphoceramide A (C24) [endoplasmic reticulum]. M(IP)2C transport, no gene assigned.
- mannosylinositol phosphorylceramide A (C26) [Golgi] + 1-phosphatidyl-1D-myo-inositol (1-18:0, 2-16:1) [Golgi membrane] → inositol phosphomannosylinositol phosphoceramide A (C26) [Golgi] + diglyceride (1-18:0, 2-16:1) [Golgi membrane]. inositolphosphotransferase (PI (1-18:0, 2-16:1) MIPC-A (C26)) (EC 2.-.-.-), encoded by YDR072C [Seq_5370]. PMID 18296751, 9368028.
- inositol phosphomannosylinositol phosphoceramide A (C26) [Golgi] → 1.32658 inositol phosphomannosylinositol phosphoceramide backbone [Golgi] + 0.284483 C18:0 chain [cytoplasm] + 0.396698 C26:0 chain [cytoplasm]. inositol phosphomannosylinositol phosphoceramide A (C26) [Golgi] SLIME rxn, no gene assigned. NOTES: pseudo-reaction part of the SLIMEr formalism (PR #112); units in mg/gDWh
- inositol phosphomannosylinositol phosphoceramide A (C26) [Golgi] ⇌ inositol phosphomannosylinositol phosphoceramide A (C26) [endoplasmic reticulum]. M(IP)2C transport, no gene assigned.
- mannosylinositol phosphorylceramide B' (C24) [Golgi] + 1-phosphatidyl-1D-myo-inositol (1-18:0, 2-16:1) [Golgi membrane] → inositol phosphomannosylinositol phosphoceramide B' (C24) [Golgi] + diglyceride (1-18:0, 2-16:1) [Golgi membrane]. inositolphosphotransferase (PI (1-18:0, 2-16:1) MIPC-B' (C24)) (EC 2.-.-.-), encoded by YDR072C [Seq_5370]. PMID 18296751, 9368028.
- inositol phosphomannosylinositol phosphoceramide B' (C24) [Golgi] → 1.31453 inositol phosphomannosylinositol phosphoceramide backbone [Golgi] + 0.284483 C18:0 chain [cytoplasm] + 0.368644 C24:0 chain [cytoplasm]. inositol phosphomannosylinositol phosphoceramide B' (C24) [Golgi] SLIME rxn, no gene assigned. NOTES: pseudo-reaction part of the SLIMEr formalism (PR #112); units in mg/gDWh
- inositol phosphomannosylinositol phosphoceramide B' (C24) [Golgi] ⇌ inositol phosphomannosylinositol phosphoceramide B' (C24) [endoplasmic reticulum]. M(IP)2C transport, no gene assigned.
- mannosylinositol phosphorylceramide B' (C26) [Golgi] + 1-phosphatidyl-1D-myo-inositol (1-18:0, 2-16:1) [Golgi membrane] → inositol phosphomannosylinositol phosphoceramide B' (C26) [Golgi] + diglyceride (1-18:0, 2-16:1) [Golgi membrane]. inositolphosphotransferase (PI (1-18:0, 2-16:1) MIPC-B' (C26)) (EC 2.-.-.-), encoded by YDR072C [Seq_5370]. PMID 18296751, 9368028.
- inositol phosphomannosylinositol phosphoceramide B' (C26) [Golgi] → 1.34258 inositol phosphomannosylinositol phosphoceramide backbone [Golgi] + 0.284483 C18:0 chain [cytoplasm] + 0.396698 C26:0 chain [cytoplasm]. inositol phosphomannosylinositol phosphoceramide B' (C26) [Golgi] SLIME rxn, no gene assigned. NOTES: pseudo-reaction part of the SLIMEr formalism (PR #112); units in mg/gDWh
- inositol phosphomannosylinositol phosphoceramide B' (C26) [Golgi] ⇌ inositol phosphomannosylinositol phosphoceramide B' (C26) [endoplasmic reticulum]. M(IP)2C transport, no gene assigned.
- mannosylinositol phosphorylceramide B (C24) [Golgi] + 1-phosphatidyl-1D-myo-inositol (1-18:0, 2-16:1) [Golgi membrane] → inositol phosphomannosylinositol phosphoceramide B (C24) [Golgi] + diglyceride (1-18:0, 2-16:1) [Golgi membrane]. inositolphosphotransferase (PI (1-18:0, 2-16:1) MIPC-B (C24)) (EC 2.-.-.-), encoded by YDR072C [Seq_5370]. PMID 18296751, 9368028.
- inositol phosphomannosylinositol phosphoceramide B (C24) [Golgi] → 1.31453 inositol phosphomannosylinositol phosphoceramide backbone [Golgi] + 0.284483 C18:0 chain [cytoplasm] + 0.368644 C24:0 chain [cytoplasm]. inositol phosphomannosylinositol phosphoceramide B (C24) [Golgi] SLIME rxn, no gene assigned. NOTES: pseudo-reaction part of the SLIMEr formalism (PR #112); units in mg/gDWh
- inositol phosphomannosylinositol phosphoceramide B (C24) [Golgi] ⇌ inositol phosphomannosylinositol phosphoceramide B (C24) [endoplasmic reticulum]. M(IP)2C transport, no gene assigned.
- mannosylinositol phosphorylceramide B (C26) [Golgi] + 1-phosphatidyl-1D-myo-inositol (1-18:0, 2-16:1) [Golgi membrane] → inositol phosphomannosylinositol phosphoceramide B (C26) [Golgi] + diglyceride (1-18:0, 2-16:1) [Golgi membrane]. inositolphosphotransferase (PI (1-18:0, 2-16:1) MIPC-B (C26)) (EC 2.-.-.-), encoded by YDR072C [Seq_5370]. PMID 18296751, 9368028.
- inositol phosphomannosylinositol phosphoceramide B (C26) [Golgi] → 1.34258 inositol phosphomannosylinositol phosphoceramide backbone [Golgi] + 0.284483 C18:0 chain [cytoplasm] + 0.396698 C26:0 chain [cytoplasm]. inositol phosphomannosylinositol phosphoceramide B (C26) [Golgi] SLIME rxn, no gene assigned. NOTES: pseudo-reaction part of the SLIMEr formalism (PR #112); units in mg/gDWh
- inositol phosphomannosylinositol phosphoceramide B (C26) [Golgi] ⇌ inositol phosphomannosylinositol phosphoceramide B (C26) [endoplasmic reticulum]. M(IP)2C transport, no gene assigned.
- mannosylinositol phosphorylceramide C (C24) [Golgi] + 1-phosphatidyl-1D-myo-inositol (1-18:0, 2-16:1) [Golgi membrane] → inositol phosphomannosylinositol phosphoceramide C (C24) [Golgi] + diglyceride (1-18:0, 2-16:1) [Golgi membrane]. inositolphosphotransferase (PI (1-18:0, 2-16:1) MIPC-C (C24)) (EC 2.-.-.-), encoded by YDR072C [Seq_5370]. PMID 18296751, 9368028.
- inositol phosphomannosylinositol phosphoceramide C (C24) [Golgi] → 1.33053 inositol phosphomannosylinositol phosphoceramide backbone [Golgi] + 0.284483 C18:0 chain [cytoplasm] + 0.368644 C24:0 chain [cytoplasm]. inositol phosphomannosylinositol phosphoceramide C (C24) [Golgi] SLIME rxn, no gene assigned. NOTES: pseudo-reaction part of the SLIMEr formalism (PR #112); units in mg/gDWh
- inositol phosphomannosylinositol phosphoceramide C (C24) [Golgi] ⇌ inositol phosphomannosylinositol phosphoceramide C (C24) [endoplasmic reticulum]. M(IP)2C transport, no gene assigned.
- mannosylinositol phosphorylceramide C (C26) [Golgi] + 1-phosphatidyl-1D-myo-inositol (1-18:0, 2-16:1) [Golgi membrane] → inositol phosphomannosylinositol phosphoceramide C (C26) [Golgi] + diglyceride (1-18:0, 2-16:1) [Golgi membrane]. inositolphosphotransferase (PI (1-18:0, 2-16:1) MIPC-C (C26)) (EC 2.-.-.-), encoded by YDR072C [Seq_5370]. PMID 18296751, 9368028.
- inositol phosphomannosylinositol phosphoceramide C (C26) [Golgi] → 1.35858 inositol phosphomannosylinositol phosphoceramide backbone [Golgi] + 0.284483 C18:0 chain [cytoplasm] + 0.396698 C26:0 chain [cytoplasm]. inositol phosphomannosylinositol phosphoceramide C (C26) [Golgi] SLIME rxn, no gene assigned. NOTES: pseudo-reaction part of the SLIMEr formalism (PR #112); units in mg/gDWh
- inositol phosphomannosylinositol phosphoceramide C (C26) [Golgi] ⇌ inositol phosphomannosylinositol phosphoceramide C (C26) [endoplasmic reticulum]. M(IP)2C transport, no gene assigned.
- mannosylinositol phosphorylceramide D (C24) [Golgi] + 1-phosphatidyl-1D-myo-inositol (1-18:0, 2-16:1) [Golgi membrane] → inositol phosphomannosylinositol phosphoceramide D (C24) [Golgi] + diglyceride (1-18:0, 2-16:1) [Golgi membrane]. inositolphosphotransferase (PI (1-18:0, 2-16:1) MIPC-D (C24)) (EC 2.-.-.-), encoded by YDR072C [Seq_5370]. PMID 18296751, 9368028.
- inositol phosphomannosylinositol phosphoceramide D (C24) [Golgi] → 1.34653 inositol phosphomannosylinositol phosphoceramide backbone [Golgi] + 0.284483 C18:0 chain [cytoplasm] + 0.368644 C24:0 chain [cytoplasm]. inositol phosphomannosylinositol phosphoceramide D (C24) [Golgi] SLIME rxn, no gene assigned. NOTES: pseudo-reaction part of the SLIMEr formalism (PR #112); units in mg/gDWh
- inositol phosphomannosylinositol phosphoceramide D (C24) [Golgi] ⇌ inositol phosphomannosylinositol phosphoceramide D (C24) [endoplasmic reticulum]. M(IP)2C transport, no gene assigned.
- mannosylinositol phosphorylceramide D (C26) [Golgi] + 1-phosphatidyl-1D-myo-inositol (1-18:0, 2-16:1) [Golgi membrane] → inositol phosphomannosylinositol phosphoceramide D (C26) [Golgi] + diglyceride (1-18:0, 2-16:1) [Golgi membrane]. inositolphosphotransferase (PI (1-18:0, 2-16:1) MIPC-D (C26)) (EC 2.-.-.-), encoded by YDR072C [Seq_5370]. PMID 18296751, 9368028.
- inositol phosphomannosylinositol phosphoceramide D (C26) [Golgi] → 1.37458 inositol phosphomannosylinositol phosphoceramide backbone [Golgi] + 0.284483 C18:0 chain [cytoplasm] + 0.396698 C26:0 chain [cytoplasm]. inositol phosphomannosylinositol phosphoceramide D (C26) [Golgi] SLIME rxn, no gene assigned. NOTES: pseudo-reaction part of the SLIMEr formalism (PR #112); units in mg/gDWh
- inositol phosphomannosylinositol phosphoceramide D (C26) [Golgi] ⇌ inositol phosphomannosylinositol phosphoceramide D (C26) [endoplasmic reticulum]. M(IP)2C transport, no gene assigned.
- ceramide-1 (C24) [Golgi] + 1-phosphatidyl-1D-myo-inositol (1-18:0, 2-16:1) [Golgi membrane] → inositol-P-ceramide A (C24) [Golgi] + diglyceride (1-18:0, 2-16:1) [Golgi membrane]. IPC synthase (PI (1-18:0, 2-16:1) ceramide-1 (C24)) (EC 2.-.-.-), encoded by YDR367W [Seq_176] and YKL004W [Seq_2946]. PMID 18296751, 9092515.
- inositol-P-ceramide A (C24) [Golgi] → 0.894264 inositol-P-ceramide backbone [Golgi] + 0.284483 C18:0 chain [cytoplasm] + 0.368644 C24:0 chain [cytoplasm]. inositol-P-ceramide A (C24) [Golgi] SLIME rxn, no gene assigned. NOTES: pseudo-reaction part of the SLIMEr formalism (PR #112); units in mg/gDWh
- inositol-P-ceramide A (C24) [Golgi] ⇌ inositol-P-ceramide A (C24) [endoplasmic reticulum]. IPC transport, no gene assigned.
- ceramide-1 (C26) [Golgi] + 1-phosphatidyl-1D-myo-inositol (1-18:0, 2-16:1) [Golgi membrane] → inositol-P-ceramide A (C26) [Golgi] + diglyceride (1-18:0, 2-16:1) [Golgi membrane]. IPC synthase (PI (1-18:0, 2-16:1) ceramide-1 (C26)) (EC 2.-.-.-), encoded by YDR367W [Seq_176] and YKL004W [Seq_2946]. PMID 18296751, 9092515.
- inositol-P-ceramide A (C26) [Golgi] → 0.922318 inositol-P-ceramide backbone [Golgi] + 0.284483 C18:0 chain [cytoplasm] + 0.396698 C26:0 chain [cytoplasm]. inositol-P-ceramide A (C26) [Golgi] SLIME rxn, no gene assigned. NOTES: pseudo-reaction part of the SLIMEr formalism (PR #112); units in mg/gDWh
- inositol-P-ceramide A (C26) [Golgi] ⇌ inositol-P-ceramide A (C26) [endoplasmic reticulum]. IPC transport, no gene assigned.
- ceramide-2 (C24) [Golgi] + 1-phosphatidyl-1D-myo-inositol (1-18:0, 2-16:1) [Golgi membrane] → inositol-P-ceramide B (C24) [Golgi] + diglyceride (1-18:0, 2-16:1) [Golgi membrane]. IPC synthase (PI (1-18:0, 2-16:1) ceramide-2 (C24)) (EC 2.-.-.-), encoded by YDR367W [Seq_176] and YKL004W [Seq_2946]. PMID 18296751, 9092515.
- inositol-P-ceramide B (C24) [Golgi] → 0.910264 inositol-P-ceramide backbone [Golgi] + 0.284483 C18:0 chain [cytoplasm] + 0.368644 C24:0 chain [cytoplasm]. inositol-P-ceramide B (C24) [Golgi] SLIME rxn, no gene assigned. NOTES: pseudo-reaction part of the SLIMEr formalism (PR #112); units in mg/gDWh
- inositol-P-ceramide B (C24) [Golgi] ⇌ inositol-P-ceramide B (C24) [endoplasmic reticulum]. IPC transport, no gene assigned.
- ceramide-2 (C26) [Golgi] + 1-phosphatidyl-1D-myo-inositol (1-18:0, 2-16:1) [Golgi membrane] → inositol-P-ceramide B (C26) [Golgi] + diglyceride (1-18:0, 2-16:1) [Golgi membrane]. IPC synthase (PI (1-18:0, 2-16:1) ceramide-2 (C26)) (EC 2.-.-.-), encoded by YDR367W [Seq_176] and YKL004W [Seq_2946]. PMID 18296751, 9092515.
- inositol-P-ceramide B (C26) [Golgi] → 0.938317 inositol-P-ceramide backbone [Golgi] + 0.284483 C18:0 chain [cytoplasm] + 0.396698 C26:0 chain [cytoplasm]. inositol-P-ceramide B (C26) [Golgi] SLIME rxn, no gene assigned. NOTES: pseudo-reaction part of the SLIMEr formalism (PR #112); units in mg/gDWh
- inositol-P-ceramide B (C26) [Golgi] ⇌ inositol-P-ceramide B (C26) [endoplasmic reticulum]. IPC transport, no gene assigned.
- ceramide-4 (C24) [Golgi] + 1-phosphatidyl-1D-myo-inositol (1-18:0, 2-16:1) [Golgi membrane] → inositol-P-ceramide D (C24) [Golgi] + diglyceride (1-18:0, 2-16:1) [Golgi membrane]. IPC synthase (PI (1-18:0, 2-16:1) ceramide-4 (C24)) (EC 2.-.-.-), encoded by YDR367W [Seq_176] and YKL004W [Seq_2946]. PMID 18296751, 9092515.
- inositol-P-ceramide D (C24) [Golgi] → 0.942262 inositol-P-ceramide backbone [Golgi] + 0.284483 C18:0 chain [cytoplasm] + 0.368644 C24:0 chain [cytoplasm]. inositol-P-ceramide D (C24) [Golgi] SLIME rxn, no gene assigned. NOTES: pseudo-reaction part of the SLIMEr formalism (PR #112); units in mg/gDWh
- inositol-P-ceramide D (C24) [Golgi] ⇌ inositol-P-ceramide D (C24) [endoplasmic reticulum]. IPC transport, no gene assigned.
- ceramide-4 (C26) [Golgi] + 1-phosphatidyl-1D-myo-inositol (1-18:0, 2-16:1) [Golgi membrane] → inositol-P-ceramide D (C26) [Golgi] + diglyceride (1-18:0, 2-16:1) [Golgi membrane]. IPC synthase (PI (1-18:0, 2-16:1) ceramide-4 (C26)) (EC 2.-.-.-), encoded by YDR367W [Seq_176] and YKL004W [Seq_2946]. PMID 18296751, 9092515.
- inositol-P-ceramide D (C26) [Golgi] → 0.970316 inositol-P-ceramide backbone [Golgi] + 0.284483 C18:0 chain [cytoplasm] + 0.396698 C26:0 chain [cytoplasm]. inositol-P-ceramide D (C26) [Golgi] SLIME rxn, no gene assigned. NOTES: pseudo-reaction part of the SLIMEr formalism (PR #112); units in mg/gDWh
- inositol-P-ceramide D (C26) [Golgi] ⇌ inositol-P-ceramide D (C26) [endoplasmic reticulum]. IPC transport, no gene assigned.
- 1-phosphatidyl-1D-myo-inositol (1-18:0, 2-16:1) [endoplasmic reticulum membrane] ⇌ 1-phosphatidyl-1D-myo-inositol (1-18:0, 2-16:1) [vacuolar membrane]. 1-phosphatidyl-1D-myo-inositol (1-18:0, 2-16:1) transport, ER membrane-vacuolar membrane, no gene assigned.
- 1-phosphatidyl-1D-myo-inositol (1-18:0, 2-16:1) [endoplasmic reticulum membrane] ⇌ 1-phosphatidyl-1D-myo-inositol (1-18:0, 2-16:1) [cell envelope]. 1-phosphatidyl-1D-myo-inositol (1-18:0, 2-16:1) transport, ER membrane-cell envelope, no gene assigned.
- 1-phosphatidyl-1D-myo-inositol (1-18:0, 2-16:1) [endoplasmic reticulum membrane] ⇌ 1-phosphatidyl-1D-myo-inositol (1-18:0, 2-16:1) [nucleus]. 1-phosphatidyl-1D-myo-inositol (1-18:0, 2-16:1) transport, ER membrane-nucleus, no gene assigned.
- stearoyl-CoA + sn-2-acyl-1-lysophosphatidylinositol (18:1) ⇌ CoA + 1-phosphatidyl-1D-myo-inositol (1-18:0, 2-18:1) in the endoplasmic reticulum membrane. lysoPI acyltransferase (1-18:0, 2-18:1), ER membrane (EC 2.3.-.-), encoded by YBR042C [Seq_820]. PMID 22345606.
- 1-phosphatidyl-1D-myo-inositol (1-18:0, 2-18:1) [cytoplasm] ⇌ 1-phosphatidyl-1D-myo-inositol (1-18:0, 2-18:1) [endoplasmic reticulum membrane]. 1-phosphatidyl-1D-myo-inositol (1-18:0, 2-18:1) transport, cytoplasm-ER membrane, no gene assigned.
- 1-phosphatidyl-1D-myo-inositol (1-18:0, 2-18:1) [endoplasmic reticulum membrane] ⇌ 1-phosphatidyl-1D-myo-inositol (1-18:0, 2-18:1) [Golgi membrane]. 1-phosphatidyl-1D-myo-inositol (1-18:0, 2-18:1) transport, ER membrane-Golgi membrane, no gene assigned.
- mannosylinositol phosphorylceramide A (C24) [Golgi] + 1-phosphatidyl-1D-myo-inositol (1-18:0, 2-18:1) [Golgi membrane] → inositol phosphomannosylinositol phosphoceramide A (C24) [Golgi] + diglyceride (1-18:0, 2-18:1) [Golgi membrane]. inositolphosphotransferase (PI (1-18:0, 2-18:1) MIPC-A (C24)) (EC 2.-.-.-), encoded by YDR072C [Seq_5370]. PMID 18296751, 9368028.
- mannosylinositol phosphorylceramide A (C26) [Golgi] + 1-phosphatidyl-1D-myo-inositol (1-18:0, 2-18:1) [Golgi membrane] → inositol phosphomannosylinositol phosphoceramide A (C26) [Golgi] + diglyceride (1-18:0, 2-18:1) [Golgi membrane]. inositolphosphotransferase (PI (1-18:0, 2-18:1) MIPC-A (C26)) (EC 2.-.-.-), encoded by YDR072C [Seq_5370]. PMID 18296751, 9368028.
- mannosylinositol phosphorylceramide B' (C24) [Golgi] + 1-phosphatidyl-1D-myo-inositol (1-18:0, 2-18:1) [Golgi membrane] → inositol phosphomannosylinositol phosphoceramide B' (C24) [Golgi] + diglyceride (1-18:0, 2-18:1) [Golgi membrane]. inositolphosphotransferase (PI (1-18:0, 2-18:1) MIPC-B' (C24)) (EC 2.-.-.-), encoded by YDR072C [Seq_5370]. PMID 18296751, 9368028.
- mannosylinositol phosphorylceramide B' (C26) [Golgi] + 1-phosphatidyl-1D-myo-inositol (1-18:0, 2-18:1) [Golgi membrane] → inositol phosphomannosylinositol phosphoceramide B' (C26) [Golgi] + diglyceride (1-18:0, 2-18:1) [Golgi membrane]. inositolphosphotransferase (PI (1-18:0, 2-18:1) MIPC-B' (C26)) (EC 2.-.-.-), encoded by YDR072C [Seq_5370]. PMID 18296751, 9368028.
- mannosylinositol phosphorylceramide B (C24) [Golgi] + 1-phosphatidyl-1D-myo-inositol (1-18:0, 2-18:1) [Golgi membrane] → inositol phosphomannosylinositol phosphoceramide B (C24) [Golgi] + diglyceride (1-18:0, 2-18:1) [Golgi membrane]. inositolphosphotransferase (PI (1-18:0, 2-18:1) MIPC-B (C24)) (EC 2.-.-.-), encoded by YDR072C [Seq_5370]. PMID 18296751, 9368028.
- mannosylinositol phosphorylceramide B (C26) [Golgi] + 1-phosphatidyl-1D-myo-inositol (1-18:0, 2-18:1) [Golgi membrane] → inositol phosphomannosylinositol phosphoceramide B (C26) [Golgi] + diglyceride (1-18:0, 2-18:1) [Golgi membrane]. inositolphosphotransferase (PI (1-18:0, 2-18:1) MIPC-B (C26)) (EC 2.-.-.-), encoded by YDR072C [Seq_5370]. PMID 18296751, 9368028.
- mannosylinositol phosphorylceramide C (C24) [Golgi] + 1-phosphatidyl-1D-myo-inositol (1-18:0, 2-18:1) [Golgi membrane] → inositol phosphomannosylinositol phosphoceramide C (C24) [Golgi] + diglyceride (1-18:0, 2-18:1) [Golgi membrane]. inositolphosphotransferase (PI (1-18:0, 2-18:1) MIPC-C (C24)) (EC 2.-.-.-), encoded by YDR072C [Seq_5370]. PMID 18296751, 9368028.
- mannosylinositol phosphorylceramide C (C26) [Golgi] + 1-phosphatidyl-1D-myo-inositol (1-18:0, 2-18:1) [Golgi membrane] → inositol phosphomannosylinositol phosphoceramide C (C26) [Golgi] + diglyceride (1-18:0, 2-18:1) [Golgi membrane]. inositolphosphotransferase (PI (1-18:0, 2-18:1) MIPC-C (C26)) (EC 2.-.-.-), encoded by YDR072C [Seq_5370]. PMID 18296751, 9368028.
- mannosylinositol phosphorylceramide D (C24) [Golgi] + 1-phosphatidyl-1D-myo-inositol (1-18:0, 2-18:1) [Golgi membrane] → inositol phosphomannosylinositol phosphoceramide D (C24) [Golgi] + diglyceride (1-18:0, 2-18:1) [Golgi membrane]. inositolphosphotransferase (PI (1-18:0, 2-18:1) MIPC-D (C24)) (EC 2.-.-.-), encoded by YDR072C [Seq_5370]. PMID 18296751, 9368028.
- mannosylinositol phosphorylceramide D (C26) [Golgi] + 1-phosphatidyl-1D-myo-inositol (1-18:0, 2-18:1) [Golgi membrane] → inositol phosphomannosylinositol phosphoceramide D (C26) [Golgi] + diglyceride (1-18:0, 2-18:1) [Golgi membrane]. inositolphosphotransferase (PI (1-18:0, 2-18:1) MIPC-D (C26)) (EC 2.-.-.-), encoded by YDR072C [Seq_5370]. PMID 18296751, 9368028.
- ceramide-1 (C24) [Golgi] + 1-phosphatidyl-1D-myo-inositol (1-18:0, 2-18:1) [Golgi membrane] → inositol-P-ceramide A (C24) [Golgi] + diglyceride (1-18:0, 2-18:1) [Golgi membrane]. IPC synthase (PI (1-18:0, 2-18:1) ceramide-1 (C24)) (EC 2.-.-.-), encoded by YDR367W [Seq_176] and YKL004W [Seq_2946]. PMID 18296751, 9092515.
- ceramide-1 (C26) [Golgi] + 1-phosphatidyl-1D-myo-inositol (1-18:0, 2-18:1) [Golgi membrane] → inositol-P-ceramide A (C26) [Golgi] + diglyceride (1-18:0, 2-18:1) [Golgi membrane]. IPC synthase (PI (1-18:0, 2-18:1) ceramide-1 (C26)) (EC 2.-.-.-), encoded by YDR367W [Seq_176] and YKL004W [Seq_2946]. PMID 18296751, 9092515.
- ceramide-2 (C24) [Golgi] + 1-phosphatidyl-1D-myo-inositol (1-18:0, 2-18:1) [Golgi membrane] → inositol-P-ceramide B (C24) [Golgi] + diglyceride (1-18:0, 2-18:1) [Golgi membrane]. IPC synthase (PI (1-18:0, 2-18:1) ceramide-2 (C24)) (EC 2.-.-.-), encoded by YDR367W [Seq_176] and YKL004W [Seq_2946]. PMID 18296751, 9092515.
- ceramide-2 (C26) [Golgi] + 1-phosphatidyl-1D-myo-inositol (1-18:0, 2-18:1) [Golgi membrane] → inositol-P-ceramide B (C26) [Golgi] + diglyceride (1-18:0, 2-18:1) [Golgi membrane]. IPC synthase (PI (1-18:0, 2-18:1) ceramide-2 (C26)) (EC 2.-.-.-), encoded by YDR367W [Seq_176] and YKL004W [Seq_2946]. PMID 18296751, 9092515.
- ceramide-4 (C24) [Golgi] + 1-phosphatidyl-1D-myo-inositol (1-18:0, 2-18:1) [Golgi membrane] → inositol-P-ceramide D (C24) [Golgi] + diglyceride (1-18:0, 2-18:1) [Golgi membrane]. IPC synthase (PI (1-18:0, 2-18:1) ceramide-4 (C24)) (EC 2.-.-.-), encoded by YDR367W [Seq_176] and YKL004W [Seq_2946]. PMID 18296751, 9092515.
- ceramide-4 (C26) [Golgi] + 1-phosphatidyl-1D-myo-inositol (1-18:0, 2-18:1) [Golgi membrane] → inositol-P-ceramide D (C26) [Golgi] + diglyceride (1-18:0, 2-18:1) [Golgi membrane]. IPC synthase (PI (1-18:0, 2-18:1) ceramide-4 (C26)) (EC 2.-.-.-), encoded by YDR367W [Seq_176] and YKL004W [Seq_2946]. PMID 18296751, 9092515.
- 1-phosphatidyl-1D-myo-inositol (1-18:0, 2-18:1) [endoplasmic reticulum membrane] ⇌ 1-phosphatidyl-1D-myo-inositol (1-18:0, 2-18:1) [vacuolar membrane]. 1-phosphatidyl-1D-myo-inositol (1-18:0, 2-18:1) transport, ER membrane-vacuolar membrane, no gene assigned.
- 1-phosphatidyl-1D-myo-inositol (1-18:0, 2-18:1) [endoplasmic reticulum membrane] ⇌ 1-phosphatidyl-1D-myo-inositol (1-18:0, 2-18:1) [cell envelope]. 1-phosphatidyl-1D-myo-inositol (1-18:0, 2-18:1) transport, ER membrane-cell envelope, no gene assigned.
- 1-phosphatidyl-1D-myo-inositol (1-18:0, 2-18:1) [endoplasmic reticulum membrane] ⇌ 1-phosphatidyl-1D-myo-inositol (1-18:0, 2-18:1) [nucleus]. 1-phosphatidyl-1D-myo-inositol (1-18:0, 2-18:1) transport, ER membrane-nucleus, no gene assigned.
- oleoyl-CoA [cytoplasm] ⇌ oleoyl-CoA [endoplasmic reticulum membrane]. oleoyl-CoA transport, cytoplasm-ER membrane, no gene assigned.
- H+ [cytoplasm] ⇌ H+ [endoplasmic reticulum membrane]. H+ transport, cytoplasm-ER membrane, no gene assigned.
- H2O [cytoplasm] ⇌ H2O [endoplasmic reticulum membrane]. H2O transport, cytoplasm-ER membrane, encoded by YPR192W [Seq_2010].
- CO2 [cytoplasm] ⇌ CO2 [endoplasmic reticulum membrane]. CO2 transport, cytoplasm-ER membrane, no gene assigned.
- CoA [cytoplasm] ⇌ CoA [endoplasmic reticulum membrane]. coenzyme A transport, cytoplasm-ER membrane, no gene assigned.
- NADPH [cytoplasm] ⇌ NADPH [endoplasmic reticulum membrane]. NADPH transport, cytoplasm-ER membrane, no gene assigned.
- oxygen [cytoplasm] ⇌ oxygen [endoplasmic reticulum membrane]. O2 transport, cytoplasm-ER membrane, no gene assigned.
- NADH [cytoplasm] ⇌ NADH [endoplasmic reticulum membrane]. NADH transport, cytoplasm-ER membrane, no gene assigned.
- NAD [cytoplasm] ⇌ NAD [endoplasmic reticulum membrane]. NAD transport, cytoplasm-ER membrane, no gene assigned.
- glycerol 3-phosphate [cytoplasm] ⇌ glycerol 3-phosphate [endoplasmic reticulum membrane]. glycerol 3-phosphate transport, cytoplasm-ER membrane, no gene assigned.
- diphosphate [cytoplasm] ⇌ diphosphate [endoplasmic reticulum membrane]. diphosphate transport, cytoplasm-ER membrane, no gene assigned.
- phosphate [cytoplasm] ⇌ phosphate [endoplasmic reticulum membrane]. phosphate transport, cytoplasm-ER membrane, no gene assigned.
- CTP [cytoplasm] ⇌ CTP [endoplasmic reticulum membrane]. CTP transport, cytoplasm-ER membrane, no gene assigned.
- CMP [cytoplasm] ⇌ CMP [endoplasmic reticulum membrane]. CMP transport, cytoplasm-ER membrane, no gene assigned.
- CDP-ethanolamine [cytoplasm] ⇌ CDP-ethanolamine [endoplasmic reticulum membrane]. CDP-ethanolamine transport, cytoplasm-ER membrane, no gene assigned.
- CDP-choline [cytoplasm] ⇌ CDP-choline [endoplasmic reticulum membrane]. CDP-choline transport, cytoplasm-ER membrane, no gene assigned.
- ATP [cytoplasm] ⇌ ATP [endoplasmic reticulum membrane]. ATP transport, cytoplasm-ER membrane, no gene assigned.
- AMP [cytoplasm] ⇌ AMP [endoplasmic reticulum membrane]. AMP transport, cytoplasm-ER membrane, no gene assigned.
- 1-phosphatidyl-1D-myo-inositol (1-16:0, 2-16:1) [cytoplasm] ⇌ 1-phosphatidyl-1D-myo-inositol (1-16:0, 2-16:1) [endoplasmic reticulum membrane]. 1-phosphatidyl-1D-myo-inositol (1-16:0, 2-16:1) transport, cytoplasm-ER membrane, no gene assigned.
- 1-phosphatidyl-1D-myo-inositol (1-16:0, 2-16:1) [endoplasmic reticulum membrane] ⇌ 1-phosphatidyl-1D-myo-inositol (1-16:0, 2-16:1) [Golgi membrane]. 1-phosphatidyl-1D-myo-inositol (1-16:0, 2-16:1) transport, ER membrane-Golgi membrane, no gene assigned.
- mannosylinositol phosphorylceramide A (C24) [Golgi] + 1-phosphatidyl-1D-myo-inositol (1-16:0, 2-16:1) [Golgi membrane] → inositol phosphomannosylinositol phosphoceramide A (C24) [Golgi] + diglyceride (1-16:0, 2-16:1) [Golgi membrane]. inositolphosphotransferase (PI (1-16:0, 2-16:1) MIPC-A (C24)) (EC 2.-.-.-), encoded by YDR072C [Seq_5370]. PMID 18296751, 9368028.
- mannosylinositol phosphorylceramide A (C26) [Golgi] + 1-phosphatidyl-1D-myo-inositol (1-16:0, 2-16:1) [Golgi membrane] → inositol phosphomannosylinositol phosphoceramide A (C26) [Golgi] + diglyceride (1-16:0, 2-16:1) [Golgi membrane]. inositolphosphotransferase (PI (1-16:0, 2-16:1) MIPC-A (C26)) (EC 2.-.-.-), encoded by YDR072C [Seq_5370]. PMID 18296751, 9368028.
- mannosylinositol phosphorylceramide B' (C24) [Golgi] + 1-phosphatidyl-1D-myo-inositol (1-16:0, 2-16:1) [Golgi membrane] → inositol phosphomannosylinositol phosphoceramide B' (C24) [Golgi] + diglyceride (1-16:0, 2-16:1) [Golgi membrane]. inositolphosphotransferase (PI (1-16:0, 2-16:1) MIPC-B' (C24)) (EC 2.-.-.-), encoded by YDR072C [Seq_5370]. PMID 18296751, 9368028.
- mannosylinositol phosphorylceramide B' (C26) [Golgi] + 1-phosphatidyl-1D-myo-inositol (1-16:0, 2-16:1) [Golgi membrane] → inositol phosphomannosylinositol phosphoceramide B' (C26) [Golgi] + diglyceride (1-16:0, 2-16:1) [Golgi membrane]. inositolphosphotransferase (PI (1-16:0, 2-16:1) MIPC-B' (C26)) (EC 2.-.-.-), encoded by YDR072C [Seq_5370]. PMID 18296751, 9368028.
- mannosylinositol phosphorylceramide B (C24) [Golgi] + 1-phosphatidyl-1D-myo-inositol (1-16:0, 2-16:1) [Golgi membrane] → inositol phosphomannosylinositol phosphoceramide B (C24) [Golgi] + diglyceride (1-16:0, 2-16:1) [Golgi membrane]. inositolphosphotransferase (PI (1-16:0, 2-16:1) MIPC-B (C24)) (EC 2.-.-.-), encoded by YDR072C [Seq_5370]. PMID 18296751, 9368028.
- mannosylinositol phosphorylceramide B (C26) [Golgi] + 1-phosphatidyl-1D-myo-inositol (1-16:0, 2-16:1) [Golgi membrane] → inositol phosphomannosylinositol phosphoceramide B (C26) [Golgi] + diglyceride (1-16:0, 2-16:1) [Golgi membrane]. inositolphosphotransferase (PI (1-16:0, 2-16:1) MIPC-B (C26)) (EC 2.-.-.-), encoded by YDR072C [Seq_5370]. PMID 18296751, 9368028.
- mannosylinositol phosphorylceramide C (C24) [Golgi] + 1-phosphatidyl-1D-myo-inositol (1-16:0, 2-16:1) [Golgi membrane] → inositol phosphomannosylinositol phosphoceramide C (C24) [Golgi] + diglyceride (1-16:0, 2-16:1) [Golgi membrane]. inositolphosphotransferase (PI (1-16:0, 2-16:1) MIPC-C (C24)) (EC 2.-.-.-), encoded by YDR072C [Seq_5370]. PMID 18296751, 9368028.
- mannosylinositol phosphorylceramide C (C26) [Golgi] + 1-phosphatidyl-1D-myo-inositol (1-16:0, 2-16:1) [Golgi membrane] → inositol phosphomannosylinositol phosphoceramide C (C26) [Golgi] + diglyceride (1-16:0, 2-16:1) [Golgi membrane]. inositolphosphotransferase (PI (1-16:0, 2-16:1) MIPC-C (C26)) (EC 2.-.-.-), encoded by YDR072C [Seq_5370]. PMID 18296751, 9368028.
- mannosylinositol phosphorylceramide D (C24) [Golgi] + 1-phosphatidyl-1D-myo-inositol (1-16:0, 2-16:1) [Golgi membrane] → inositol phosphomannosylinositol phosphoceramide D (C24) [Golgi] + diglyceride (1-16:0, 2-16:1) [Golgi membrane]. inositolphosphotransferase (PI (1-16:0, 2-16:1) MIPC-D (C24)) (EC 2.-.-.-), encoded by YDR072C [Seq_5370]. PMID 18296751, 9368028.
- mannosylinositol phosphorylceramide D (C26) [Golgi] + 1-phosphatidyl-1D-myo-inositol (1-16:0, 2-16:1) [Golgi membrane] → inositol phosphomannosylinositol phosphoceramide D (C26) [Golgi] + diglyceride (1-16:0, 2-16:1) [Golgi membrane]. inositolphosphotransferase (PI (1-16:0, 2-16:1) MIPC-D (C26)) (EC 2.-.-.-), encoded by YDR072C [Seq_5370]. PMID 18296751, 9368028.
- ceramide-1 (C24) [Golgi] + 1-phosphatidyl-1D-myo-inositol (1-16:0, 2-16:1) [Golgi membrane] → inositol-P-ceramide A (C24) [Golgi] + diglyceride (1-16:0, 2-16:1) [Golgi membrane]. IPC synthase (PI (1-16:0, 2-16:1) ceramide-1 (C24)) (EC 2.-.-.-), encoded by YDR367W [Seq_176] and YKL004W [Seq_2946]. PMID 18296751, 9092515.
- ceramide-1 (C26) [Golgi] + 1-phosphatidyl-1D-myo-inositol (1-16:0, 2-16:1) [Golgi membrane] → inositol-P-ceramide A (C26) [Golgi] + diglyceride (1-16:0, 2-16:1) [Golgi membrane]. IPC synthase (PI (1-16:0, 2-16:1) ceramide-1 (C26)) (EC 2.-.-.-), encoded by YDR367W [Seq_176] and YKL004W [Seq_2946]. PMID 18296751, 9092515.
- ceramide-2 (C24) [Golgi] + 1-phosphatidyl-1D-myo-inositol (1-16:0, 2-16:1) [Golgi membrane] → inositol-P-ceramide B (C24) [Golgi] + diglyceride (1-16:0, 2-16:1) [Golgi membrane]. IPC synthase (PI (1-16:0, 2-16:1) ceramide-2 (C24)) (EC 2.-.-.-), encoded by YDR367W [Seq_176] and YKL004W [Seq_2946]. PMID 18296751, 9092515.
- ceramide-2 (C26) [Golgi] + 1-phosphatidyl-1D-myo-inositol (1-16:0, 2-16:1) [Golgi membrane] → inositol-P-ceramide B (C26) [Golgi] + diglyceride (1-16:0, 2-16:1) [Golgi membrane]. IPC synthase (PI (1-16:0, 2-16:1) ceramide-2 (C26)) (EC 2.-.-.-), encoded by YDR367W [Seq_176] and YKL004W [Seq_2946]. PMID 18296751, 9092515.
- ceramide-4 (C24) [Golgi] + 1-phosphatidyl-1D-myo-inositol (1-16:0, 2-16:1) [Golgi membrane] → inositol-P-ceramide D (C24) [Golgi] + diglyceride (1-16:0, 2-16:1) [Golgi membrane]. IPC synthase (PI (1-16:0, 2-16:1) ceramide-4 (C24)) (EC 2.-.-.-), encoded by YDR367W [Seq_176] and YKL004W [Seq_2946]. PMID 18296751, 9092515.
- ceramide-4 (C26) [Golgi] + 1-phosphatidyl-1D-myo-inositol (1-16:0, 2-16:1) [Golgi membrane] → inositol-P-ceramide D (C26) [Golgi] + diglyceride (1-16:0, 2-16:1) [Golgi membrane]. IPC synthase (PI (1-16:0, 2-16:1) ceramide-4 (C26)) (EC 2.-.-.-), encoded by YDR367W [Seq_176] and YKL004W [Seq_2946]. PMID 18296751, 9092515.
- 1-phosphatidyl-1D-myo-inositol (1-16:0, 2-16:1) [endoplasmic reticulum membrane] ⇌ 1-phosphatidyl-1D-myo-inositol (1-16:0, 2-16:1) [vacuolar membrane]. 1-phosphatidyl-1D-myo-inositol (1-16:0, 2-16:1) transport, ER membrane-vacuolar membrane, no gene assigned.
- 1-phosphatidyl-1D-myo-inositol (1-16:0, 2-16:1) [endoplasmic reticulum membrane] ⇌ 1-phosphatidyl-1D-myo-inositol (1-16:0, 2-16:1) [cell envelope]. 1-phosphatidyl-1D-myo-inositol (1-16:0, 2-16:1) transport, ER membrane-cell envelope, no gene assigned.